Organism: Homo sapiens

Regulation collected from pathway and interaction resources:
AR (Androgen receptor) regulates transcription of [this gene product] [HTRIdb; PMID 20610535]
FOXP3 (Forkhead box protein P3) regulates transcription of [this gene product] [HTRIdb; PMID 20554955]

Intercellular roles and location: intracellular, transmembrane

Target: STRIP2
Identifier: Q9ULQ0
Protein name: Striatin-interacting protein 2